Caption: Overview of acetylcholinergic signaling. Acetylcholine (ACh), sourced from precursors choline and acetyl-CoA, leaves the presynaptic neuron’s axon terminal through vesicle-mediated exocytosis. Acetylcholine molecules diffuse through the synapse, until binding with cholinergic receptors (CR) in the membrane of the postsynaptic signal-recipient neuron’s dendrite. This binding event permits influx of calcium ions into the dendrite. Ionic membrane depolarization activates an action potential, causing an electrical signal to be propagated down the length of the axon in a series of ion transport events, until the signal reaches the axon terminal and is translated again into neurotransmitter signals destined to reach the next neuron’s dendrite.
Paper: In silico Gene Set and Pathway Enrichment Analyses Highlight Involvement of Ion Transport in Cholinergic Pathways in Autism: Rationale for Nutritional Intervention. Audrey Olson, et al. Front Neurosci. 2021;15:648410. PMC8093449, F3
Pathway figure: In silico Gene Set and Pathway Enrichment Analyses Highlight Involvement of Ion Transport in Cholinergic Pathways in Autism: Rationale for Nutritional Intervention
